PDE3B: pathway-derived functional interactions
Reactome functional interaction network. Organism: Homo sapiens.

- PDE3B is acted on by [catalysis] AKT2.